A KEGG ortholog group

Pathways:
Biofilm formation - Pseudomonas aeruginosa (map02025)

This ortholog is multidomain signaling protein FimX.
KEGG ortholog K21025
Symbol: fimX

Genes in model organisms:
Pseudomonas aeruginosa PAO1: fimX

Cross-references:
COG: COG0745 COG0784 COG2199 COG2200

References:
Huang B et al. FimX, a multidomain protein connecting environmental signals to twitching motility in Pseudomonas aeruginosa. J Bacteriol 185:7068-76 (2003) PMID:14645265
